Enzyme: endopolyphosphatase
EC 3.6.1.10
Class: Hydrolases > Acting on acid anhydrides > In phosphorus-containing anhydrides
Systematic name: polyphosphate polyphosphohydrolase
Also called: polyphosphate depolymerase; metaphosphatase; polyphosphatase; polymetaphosphatase

## Reaction
  polyphosphate + n H2O = (n+1) oligophosphate

## Reactions in KEGG
  Polyphosphate + n H2O <=> (n+1) Oligophosphate (R00001)

## Substrates
  polyphosphate; H2O

## Products
  oligophosphate

## Comment
  The product contains 4 or 5 phosphate residues.

## Orthologs
  endopolyphosphatase (PPN2, K28936)
  endopolyphosphatase (PPN1, K06018): budding yeast PPN1

## History
  EC 3.6.1.10 created 1961

## References
  Malmgren H. Enzymatic behavior of polymetaphosphate. V. Purification and specificity of the enzyme. Acta Chem Scand 6:16-26 (1952)
  MATTENHEIMER H. [Substrate specificity of inorganic poly and metaphosphatases.  I.  Optimal conditions for the enzymatic degradation of poly and metaphosphates.] Hoppe Seylers Z Physiol Chem 303:107-14 (1956) PMID:13331465
